Pathway: chorismate biosynthesis
Organism: Bradyrhizobium sp. (strain ORS 278)

Class: Metabolic intermediate biosynthesis

Sub-pathway: chorismate from D-erythrose 4-phosphate and phosphoenolpyruvate
Step 6 of 7: 3-phosphoshikimate 1-carboxyvinyltransferase, gene aroA (BRADO0098), UniProt A4YJJ3, EC 2.5.1.19
  3-phosphoshikimate + phosphoenolpyruvate => 5-O-(1-carboxyvinyl)-3-phosphoshikimate + phosphate [RHEA:21256]
  Location: Cytoplasm
  Function: Catalyzes the transfer of the enolpyruvyl moiety of phosphoenolpyruvate (PEP) to the 5-hydroxyl of shikimate-3-phosphate (S3P) to produce enolpyruvyl shikimate-3-phosphate and inorganic phosphate.
  Evidence for the pathway: by sequence model
Step 7 of 7: Chorismate synthase, gene aroC (BRADO2153), UniProt A4YQ28, EC 4.2.3.5
  5-O-(1-carboxyvinyl)-3-phosphoshikimate = chorismate + phosphate [RHEA:21020]
  Cofactors: FMNH2
  Evidence for the pathway: by sequence model
